Possible Homo sapiens genes, matched automatically to the figure's text: S1PR2, BTLA, EZH2, TNFRSF14, BCL6, RHOA, BCL2, MYC, MTOR, GC

Caption: Disrupted signaling pathways in GCB-DLBCL. Genetic lesions preferentially associated with GCB-DLBCL include (i) chromosomal translocations of BCL2 (up to 35% of cases) and/or MYC (∼10% of cases), which lead to their ectopic expression in part by allowing them to bypass BCL6-mediated transcriptional repression; (ii) truncating mutations of the TNFRSF14 receptor, leading to weakened T-cell responses; (iii) gain-of-function mutations of EZH2 (∼20% of cases), which induce transcriptional silencing of various antiproliferative and tumor suppressor genes, including targets common to BCL6 (eg, CDKN1A and BLIMP1); (iv) point mutations in the BCL6 autoregulatory sequences (10% of cases). In addition, loss of PTEN expression is observed in as many as 55% of cases, as a consequence of genetic deletions (15%) and amplifications of miR17-92 (29%), resulting in activation of the PI3K/Akt/mTOR signaling pathway. Targeted agents currently in clinical trial (or, for BCL6, demonstrating activity in preclinical settings) are shown in red.
Paper: Genetics of diffuse large B-cell lymphoma. Laura Pasqualucci, et al. Blood. 2018 May 24;131(21):2307-2319. PMC5969374, Figure 4
Pathway figure: Disrupted signaling pathways in GCB-DLBCL
